Pathway figure: Phased small interfering RNA (phasiRNA) and trans-acting simple interfering RNA (tasiRNA) biogenesis pathways in maize
Paper: Perspectives on microRNAs and Phased Small Interfering RNAs in Maize (Zea mays L.): Functions and Big Impact on Agronomic Traits Enhancement. Zhanhui Zhang, et al. Plants (Basel). 2019 Jun;8(6):170. PMC6630462, F2
Candidate Homo sapiens genes, from OCR of the figure and alias matching: AN, AGO1

Caption: Phased small interfering RNA (phasiRNA) and trans-acting simple interfering RNA (tasiRNA) biogenesis pathways in maize. (A) The 21 nt phasiRNA biogenesis pathway. (B) The 24 nt phasiRNA biogenesis pathway. The regulatory mechanism of 24 nt has not been fully uncovered. (C) TAS3-tasiRNA biogenesis pathway.
